Breast Cancer Resistance to Cyclin-Dependent Kinases 4/6 Inhibitors: Intricacy of the Molecular Mechanisms
Breast Cancer Resistance to Cyclin-Dependent Kinases 4/6 Inhibitors: Intricacy of the Molecular Mechanisms. Bin Wang, et al. Front Oncol. 2021;11:651541. PMC8187902, F2

Resistance to CDK4/6 inhibitors: Direct Cell Cycle Mechanism: 1. Loss of drug target genes: APC/CFZR1 promote the phosphorylation of Rb1 and regulate cell transition from G1 to S. knockdown of Rb1 and FZR1 synergistically bypassed cell division arrest induced by the CDK4/6 inhibitor (–); 2. Increased activity of the CDK4 and CDK6: amplification of CDK4/6 account for a decreased CDK4/6 targeted phosphorylation of Rb1 and a decreased sensitivity of breast cancer cells to CDK4/6 inhibitor (, –); 3. Abnormal regulations of upstream and Downstream kinases: CCNE1/CDK2, CDK7, E2F, INK, PTEN, Smad-TGF-β pathway which are involved in the progression of cell cycle, as shown in , are responsible for resistance to CDK4/6 inhibitors (, , , , –); 4. Activation of alternate genes like HDACS, WEE1, MDM2, partly help the cancer cell escape from the drugs work (–).

Possible Homo sapiens genes, matched automatically to the figure's text: CCNH, WEE1, PTEN, CDK7, CCNE1, CDK2, RB1, CDK6, CDK4, CDK1, APC, VEGFA, FZR1, MIR372, MDM2
Possible Mus musculus genes, matched automatically to the figure's text: Ccnh, Wee1, Pten, Cdk7, Ccne1, Cdk2, pr, Rb1, Cdk6, Cdk4, Cdk1, Apc, Vegfa, Fzr1, Mdm2
